MNXR170765: dihydrorhizobitoxine desaturase

Reaction: 2 oxidized [2Fe-2S]-[ferredoxin] (MNXM1089881) + rhizobitoxine (MNXM746235) + 2 H2O (WATER) = 2 reduced [2Fe-2S]-[ferredoxin] (MNXM1089882) + O2 (MNXM735438) + dihydrorhizobitoxine (MNXM746236)
Not balanced or not checked.
EC numbers: 1.14.19.61 (dihydrorhizobitoxine desaturase)

The same reaction in each source database:
- Rhea 56684: dihydrorhizobitoxine + 2 reduced [2Fe-2S]-[ferredoxin] + O2 + 2 H(+) = rhizobitoxine + 2 oxidized [2Fe-2S]-[ferredoxin] + 2 H2O
